GRB2-associated-binding protein 1 (gene GAB1, UniProt Q9QYY0, HMDBP13419); also called GRB2-associated binder 1, Growth factor receptor bound protein 2-associated protein 1

Organism: Mus musculus
Specific function: Adapter protein that plays a role in intracellular signaling cascades triggered by activated receptor-type kinases. Plays a role in FGFR1 signaling. Probably involved in signaling by the epidermal growth factor receptor (EGFR) and the insulin receptor (INSR). Involved in the MET/HGF-signaling pathway.
Domains: PH (PF00169)

Pathways
Bacterial invasion of epithelial cells (map05100); EGFR tyrosine kinase inhibitor resistance (map01521); ErbB signaling pathway (map04012); Gastric cancer (map05226); Hepatocellular carcinoma (map05225); Neurotrophin signaling pathway (map04722); Phospholipase D signaling pathway (map04072); Proteoglycans in cancer (map05205); Ras signaling pathway (map04014); Renal cell carcinoma (map05211)

Associated metabolites
Epidermal growth factor

Gene Ontology
Biological process: response to oxidative stress; epidermal growth factor receptor signaling pathway; epidermis development; heart development; angiogenesis; signal transduction; actin cytoskeleton reorganization; positive regulation of angiogenesis; activation of MAPK activity; regulation of cell migration; labyrinthine layer development; activation of JUN kinase activity; platelet-derived growth factor receptor signaling pathway; cellular response to vascular endothelial growth factor stimulus; positive regulation of MAPK cascade; endothelial cell chemotaxis to vascular endothelial growth factor; interleukin-6-mediated signaling pathway; positive regulation of cell migration by vascular endothelial growth factor signaling pathway; response to hepatocyte growth factor; vascular endothelial growth factor signaling pathway
Cellular component: cytosol; cytoplasm; cell-cell junction

References
PMID 15489334, PMID 21183079, PMID 20094046, PMID 11353842, PMID 29408807